11,12-epoxy-5,8,14-eicosatrienoic acid
Danio rerio, Comparative Toxicogenomics Database, MeSH C046783

Effects on cell and tissue processes:
- [[Cadmium co-treated with [Polypropylenes results in increased abundance of Microplastics]] affects metabolic process] which results in decreased abundance of 11,12-epoxy-5,8,14-eicosatrienoic acid, in Intestines (PMID 39288879)
- [[Polyvinyl Chloride results in increased abundance of Microplastics] which affects metabolic process] which results in increased abundance of 11,12-epoxy-5,8,14-eicosatrienoic acid, in Intestines (PMID 39288879)
